One subsystem of Recon3D, a genome-scale metabolic model of Homo sapiens, version 3.01: 18 reactions and 21 genes.

- 2-Oxoglutarate + L-Alanine ⇌ Pyruvate + L-Glutamate in the cytosol. L-Alanine Transaminase (EC 2.6.1.2), encoded by GPT or GPT2. PMID 11863375.
- H+ + L-Glutamate → CO2 + 4-Aminobutanoate in the cytosol. Glutamate Decarboxylase (EC 4.1.1.15), encoded by GAD1 or GAD2 or GAD1. PMID 1924293, 8088791. JLR- added h to balance
- Ammonium + ATP + L-Glutamate → H+ + ADP + Orthophosphate + L-Glutamine in the cytosol. Glutamine Synthetase (EC 6.3.1.2), encoded by GLUL or LGSN.
- H2O + L-Glutamine → Ammonium + L-Glutamate in the cytosol. Glutaminase (EC 3.5.1.2, 3.5.1.38), encoded by GLS2. PMID 11015561, 11130979, 17267261, 6704422.
- 2 ATP + Bicarbonate + Ammonium → 2 H+ + 2 ADP + Orthophosphate + Carbamoyl Phosphate in the mitochondrion. Carbamoyl-Phosphate Synthase (Ammonia), Mitochondrial (EC 6.3.4.16), encoded by CPS1 or CPS1. PMID 10347186, 12853138.
- H2O + L-Glutamine → L-Glutamate + Ammonium in the mitochondrion. Glutaminase, Mitochondrial (EC 3.5.1.2), encoded by GLS or GLS2 or GLS2. PMID 10719215, 12579526.
- 2-Oxoglutarate + 4-Aminobutanoate ⇌ L-Glutamate + Succinic Semialdehyde in the mitochondrion. 4-Aminobutyrate Transaminase, Reversible, Mitochondrial (EC 2.6.19.4), encoded by ABAT or ABAT. PMID 10407778, 7721088.
- H2O + NAD+ + L-Glutamate ⇌ H+ + 2-Oxoglutarate + NADH + Ammonium in the mitochondrion. Glutamate Dehydrogenase (NAD), Mitochondrial (EC 1.4.1.3), encoded by GLUD2 or GLUD1. PMID 12324473, 3368458.
- H2O + NADP+ + L-Glutamate ⇌ H+ + NADPH + 2-Oxoglutarate + Ammonium in the mitochondrion. Glutamate Dehydrogenase (NADP), Mitochondrial (EC 1.4.1.4), encoded by GLUD2 or GLUD1. PMID 12324473, 3368458.
- H2O + NAD+ + Succinic Semialdehyde ⇌ 2 H+ + NADH + Succinate in the mitochondrion. Succinate-Semialdehyde:NAD+ Oxidoreductase (EC 1.2.1.24), encoded by ALDH5A1. PMID 3190233, 656447, 7616245, 7814412.
- H2O + NADP+ + Succinic Semialdehyde → 2 H+ + NADPH + Succinate in the mitochondrion. Succinate-Semialdehyde:NADP+ Oxidoreductase (EC 1.2.1.16), no gene assigned. PMID 4066712, 7814412.
- H+ + NADH + Succinic Semialdehyde → NAD+ + 4-Hydroxy-Butyrate in the mitochondrion. Formation of 4-Hydroxy-Butyrate (EC 2.3.1.9), no gene assigned. PMID 9553943, 3126356. 4-Hydroxybutyric Acid and the Clinical Phenotype of Succinic Semialdehyde Dehydrogenase Deficiency, an Inborn Error of GABA Metabolism. In addition to the previously reported abnormalities, urine extracts from three cases of succinic semialdehyde dehydrogenase deficiency have shown consistently increased amounts of 2,4-dihydroxybutyric acid, and its lactone, and 3-hydroxypropionic acid, metabolites related to the alpha-oxidation of 4-hydroxybutyric acid. Threo- and erythro-4,5-dihydroxyhexanoic acids have also been identified for the first time and probably arise from the reaction of succinic 
- H+ + NADPH + Glutathione Disulfide (Oxidized Glutathione) → NADP+ + 2 Reduced Glutathione in the cytosol. Glutathione Oxidoreductase (EC 1.8.1.7), encoded by GSR. PMID 10708558. NCD, TV This EC (1.6.4.2) is obsolete.  The new EC is 1.8.1.7. http://www.genome.ad.jp/dbget-bin/www_bget?ec:1.6.4.2
- H+ + NADPH + Glutathione Disulfide (Oxidized Glutathione) → NADP+ + 2 Reduced Glutathione in the mitochondrion. Glutathione Oxidoreductase (EC 1.8.1.7), encoded by GSR. PMID 10708558, 15149466. NCD, TV This EC (1.6.4.2) is obsolete.  The new EC is 1.8.1.7. http://www.genome.ad.jp/dbget-bin/www_bget?ec:1.6.4.2
- 2 H2O + NAD+ + 1-Pyrroline-5-Carboxylate → H+ + NADH + L-Glutamate in the mitochondrion. 1-Pyrroline-5-Carboxylate Dehydrogenase, Mitochondrial (EC 1.5.1.12), encoded by ALDH4A1 or ALDH4A1. PMID 8621661, 9700195.
- H2O + NADP+ + 4-Aminobutanal ⇌ 2 H+ + NADPH + 4-Aminobutanoate in the mitochondrion. 4-Aminobutyraldehyde:NAD+ Oxidoreductase (EC 1.2.1.3), encoded by ALDH3A2 or ALDH2 or ALDH1B1 or ALDH9A1 or ALDH7A1. PMID 10467734, 11790142, 4817964, 8155713, 8645224, 8786138.
- H2O + NAD+ + 4-Aminobutanal ⇌ 2 H+ + NADH + 4-Aminobutanoate in the mitochondrion. 4-Aminobutanal:NAD+ 1-Oxidoreductase (EC 1.2.1.3), encoded by ALDH3A2 or ALDH2 or ALDH1B1 or ALDH9A1 or ALDH7A1. PMID 2925663, 8155713, 8269919, 8786138, 9417993.
- L-Aspartate → Ammonium + Fumarate in the cytosol. Aspartate Ammonia-Lyase (EC 4.3.1.1), encoded by FH.

Subsystem: Glutamate metabolism